KANSL3 (KAT8 regulatory NSL complex subunit 3)
Homo sapiens, PhosphoSitePlus regulatory sites

Protein type: Unknown function
UniProt: Q9P2N6-3

Modified sites with a known effect (1):
- T755 O-GlcNAc: PGPAPQAtSVKLPTP | function: protein stabilization | note: H4 K5, K8, and K16 levels increased by T755-gl stabilization | PMID 31881804
